Transcriptomic analysis of the biosynthesis, recycling, and distribution of ascorbic acid during leaf development in tea plant (Camellia sinensis (L.) O. Kuntze)
Transcriptomic analysis of the biosynthesis, recycling, and distribution of ascorbic acid during leaf development in tea plant (Camellia sinensis (L.) O. Kuntze). Hui Li, et al. Sci Rep. 2017;7:46212. PMC5385563, F7

(A) L-galactose (L-Gal), (B) myo-inositol, (C)l-gulose, (D) D-galacturonate and recycling pathway (E)). 1, phosphoglucose isomerase (PGI); 2, phosphomannose isomerase (PMI); 3, phosphomannose mutase (PMM); 4, GDP-d-mannose pyrophosphorylase (GMP); 5, GDP-d-mannose-3′,5′-epimerase (GME); 6, GDP-l-galactose phosphorylase (GGP); 7, l-galactose-1-P phosphatase (GPP); 8, l-galactose dehydrogenase (GalDH); 9, l-galactono-1,4-lactone dehydrogenase (GalLDH); 10, myo-inositol oxygenase (MIOX); 11, D-galacturonate reductase (GalUR); 12, ascorbate peroxidase (APX); 13, ascorbate oxidase (AO); 14, monodehydroascorbate reductase (MDHAR); 15, dehydroascorbate reductase (DHAR); and 16, glutathione reductase (GR).
